11beta,21-Dihydroxy-3,20-oxo-5beta-pregnan-18-al (cpd03254) in ModelSEED biochemistry

formula C21H30O5, charge 0, mass 362.0; SMILES C[C@]12CCC(=O)C[C@H]1CC[C@@H]1[C@@H]2[C@@H](O)C[C@]2(C=O)[C@@H](C(=O)CO)CC[C@@H]12; InChIKey IIBOWSHDTFRYKU-HLQMJBJHSA-N

Synonyms: (5beta,11beta)-11,21-dihydroxy-3,20-dioxopregnan-18-al; 5beta-dihydroaldosterone

KEGG C05473; ChEBI 86389

Formed in:
- NADPH + H+ + Aldosterone <=> NADP + 11beta,21-Dihydroxy-3,20-oxo-5beta-pregnan-18-al (rxn02636, EC 1.3.1.3)
- NAD + 3alpha,11beta,21-Trihydroxy-20-oxo-5beta-pregnan-18-al <=> NADH + H+ + 11beta,21-Dihydroxy-3,20-oxo-5beta-pregnan-18-al (rxn03305, EC 1.1.1.50)
- NADP + 3alpha,11beta,21-Trihydroxy-20-oxo-5beta-pregnan-18-al <=> NADPH + H+ + 11beta,21-Dihydroxy-3,20-oxo-5beta-pregnan-18-al (rxn03306, EC 1.1.1.50)
Consumed in:
- 11beta,21-Dihydroxy-3,20-oxo-5beta-pregnan-18-al + A <=> Aldosterone + AH2 (rxn06463)